Organism: Homo sapiens

Regulation collected from pathway and interaction resources:
- PHKG1 (Phosphorylase b kinase gamma catalytic chain, skeletal muscle/heart isoform) activates [this gene product] [HPRD, PhosphoPoint, PhosphoSite, SIGNOR, Wang, iPTMnet, phosphoELM; PMID 16083285, 75187414, 22225877]
- PHKG2 (Phosphorylase b kinase gamma catalytic chain, liver/testis isoform) activates [this gene product] [HPRD, PhosphoPoint, PhosphoSite, SIGNOR, Wang, iPTMnet, phosphoELM; PMID 16083285, 75187414, 22225877]
- MAP3K3 (Mitogen-activated protein kinase kinase kinase 3) acts on [this gene product] [PhosphoPoint, SPIKE; PMID 14743216, 17145710]
- PYGB (Glycogen phosphorylase, brain form) activates [this gene product] [Cui2007, HINT, HuRI, IntAct, Wang; PMID 33961781, 32296183]
- Signalling regulators without a cited paper, each activates [this gene product]: CALM1, CALM2, CALM3, CALML3, CALML5, CALML6, PHKA1, PHKA2, PHKB [Wang]
- FOXP3 (Forkhead box protein P3) regulates transcription of [this gene product] [HTRIdb; PMID 20554955]
- Phosphorylation at Ser15 by PHKG1 [HPRD, KEA, PhosphoSite, SIGNOR, phosphoELM; PMID 16083285, 75187414, 22225877]; PHKG2 [HPRD, KEA, PhosphoSite, SIGNOR, phosphoELM; PMID 16083285, 75187414, 22225877]
- Binding partners, no direction known: PRKAB2 [HuRI, IntAct; PMID 24722188, 25416956, 32296183]

Intercellular roles and location: extracellular, intracellular

Target: PYGM
Identifier: P11217
Protein name: Glycogen phosphorylase, muscle form